Regulon: NrdR regulon
Species: Chlamydophila felis Fe/C-56
Database: RegPrecise 3
Biological process: Deoxyribonucleotide biosynthesis
Effector: Deoxyribonucleotides
Regulator family: NrdR
Regulator locus tag: CF0795
Regulog: NrdR - Chlamydiales
Regulator type: Transcription factor
Regulation mode: repressor
Size: 2 genes in 1 operons
Method: comparative genomics reconstruction; positions are relative to the first gene's start codon

Regulated operons:
Operon nrdA-nrdB
  Sites: TTCCTATATATGGTAT at -210 (score 5.7); TCACTACATATTGGGT at -178 (score 5.4)
  nrdA (CF0237): Ribonucleotide reductase of class Ia (aerobic), alpha subunit (EC 1.17.4.1)
  nrdB (CF0238): Ribonucleotide reductase of class Ia (aerobic), beta subunit (EC 1.17.4.1)
